Automatic matches of the figure's words to Homo sapiens gene names (unchecked): JAK2, RBM14, IMPA1, STAT5A, STAT5B, BRAP

Caption: Model of Proposed Mechanism for Nuclear GHR ActionPlasma membrane localized GHR induces STAT5 activation, and other pathways, by the classical Janus family of tyrosine kinases-STAT pathway. STAT5 translocates to the nucleus and binds to its DNA recognition sequence to initiate target gene transcription. In certain cellular conditions, such as during the proliferative phase in liver regeneration and at defined cell cycle-regulated times in progenitor proliferative cells, the GHR escapes its degradative pathway after GH addition and is translocated to the cytoplasm (possibly via the sec61 translocon) and then to the nucleus by the importin-α/β mediated classical import pathway. This process may involve its interaction with the NLS-containing protein CoAA, which mediates the interaction between GHR and nuclear import machinery. Once in the nucleus, the GHR can act as a transcriptional activator in conjunction with CoAA to initiate transcription of a subset of target genes to regulate cell cycle progression. Imp, Importin; JAK, Janus family of tyrosine kinsases.
Paper: The Extracellular Domain of the Growth Hormone Receptor Interacts with Coactivator Activator to Promote Cell Proliferation. Becky L. Conway-Campbell, et al. Mol Endocrinol.  September 1, 2008;22(9):2190-2202. PMC5419461, F8
Pathway figure: Model of Proposed Mechanism for Nuclear GHR ActionPlasma membrane localized GHR induces STAT5 activation, and other pathways, by the classical Janus family of tyrosine kinases-STAT pathway
